Pathway figure: Examples of well-characterized signaling pathways contain numerous predicted short linear motifs
Paper: Short linear motifs in intrinsically disordered regions modulate HOG signaling capacity. Bob Strome, et al. BMC Syst Biol. 2018;12:75. PMC6029073, F7
Possible Homo sapiens genes, matched automatically to the figure's text: GSS, APC, CTNNB1, MID2, LRP6, LRP5

Caption: Examples of well-characterized signaling pathways contain numerous predicted short linear motifs. Comparative proteomics analysis of yeast cell-wall integrity pathway (left) or the canonical WNT signaling pathway (right) show large numbers of predicted SLiMs
